Automatic matches of the figure's words to Homo sapiens gene names (unchecked): TLR4, TLR2, TLR9, TIRAP, MYD88, TOLLIP, TRAF6
Automatic matches of the figure's words to Mus musculus gene names (unchecked): Tlr4, Tlr2, Tlr9, Tirap, Myd88, Tollip, Traf6

Caption: The Toll-like receptor (TLR) and interleukin-1 receptor (IL-1R)-family members share several signalling components, including the adaptor MyD88, Toll-interacting protein (TOLLIP), the protein kinase IRAK (IL-1R-associated kinase) and TRAF6 (TNF receptor-associated factor 6). TRAF6 can activate nuclear factor-κB (NF-κB) through TAK1 (TGF-β-activated kinase), and JNK (c-Jun N-terminal kinase) and p38 MAP kinases through MKK6 (mitogen-activated protein kinase kinase 6). TLR4 signals through another adaptor in addition to MyD88–TIRAP (Toll/interleukin-1 (IL-1) receptor domain-containing adaptor protein), which activates MyD88-independent signalling downstream of TLR4. The protein kinase PKR functions downstream of TIRAP, but its importance in this pathway has not yet been established. Image is reproduced, with permission, from REF. © (2001) Macmillan Publishers Ltd. All rights reserved.
Paper: Highlights of 10 years of immunology in Nature Reviews Immunology. Ruslan Medzhitov, et al. Nat Rev Immunol. ;11(10):693-702. PMC3703536, F1
Pathway figure: Highlights of 10 years of immunology in Nature Reviews Immunology
